cAMP and cAMP-inhibited cGMP 3',5'-cyclic phosphodiesterase 10A (PDE10A, UniProt Q9Y233)

Organism: Homo sapiens
Cofactors: 2 Zinc (II) ion, 2 Magnesium
EC: 3.1.4.17; 3.1.4.35
Copies in the complex: 2

Function
Plays a role in signal transduction by regulating the intracellular concentration of cyclic nucleotides. Can hydrolyze both cAMP and cGMP, but has higher affinity for cAMP and is more efficient with cAMP as substrate.

Reactions catalysed
Guanosine 2',3'-cyclic phosphate  + Water => Guanosine monophosphate